BRL 32872
KEGG compound C13851

[Properties]
Formula: C29H35N3O7. HCl
Exact mass: 573.2242
Mol weight: 574.065

[Cross-references]
PubChem: 854096
ChEBI: 34551
NIKKAJI: J682.248G
